MNXR206633: reaction in the MetaNetX namespace

Reaction: (4Z,7Z,10Z,13Z,16Z,19Z)-docosahexaenoyl-CoA (MNXM1104405) + NADPH (MNXM738702) = (7Z,10Z,13Z,16Z)-docosatetraenoyl-CoA (MNXM1104760) + NADP(+) (MNXM5)
Not balanced or not checked.
Compounds:
- (4Z,7Z,10Z,13Z,16Z,19Z)-docosahexaenoyl-CoA (MNXM1104405; chebi:74298), C43H62N7O17P3S, charge -4, SMILES CC/C=C\C/C=C\C/C=C\C/C=C\C/C=C\C/C=C\CCC(=O)SCCNC(=O)CCNC(=O)[C@H](O)C(C)(C)COP(=O)([O-])OP(=O)([O-])OC[C@H]1O[C@@H](N2C=NC3=C2N=CN=C3N)[C@H](O)[C@@H]1OP(=O)([O-])[O-]
- NADPH (MNXM738702; chebi:57783), C21H26N7O17P3, charge -4, SMILES NC(=O)C1=CN([C@@H]2O[C@H](COP(=O)([O-])OP(=O)([O-])OC[C@H]3O[C@@H](N4C=NC5=C4N=CN=C5N)[C@H](OP(=O)([O-])[O-])[C@@H]3O)[C@@H](O)[C@H]2O)C=CC1
- (7Z,10Z,13Z,16Z)-docosatetraenoyl-CoA (MNXM1104760; chebi:73856), C43H66N7O17P3S, charge -4, SMILES CCCCC/C=C\C/C=C\C/C=C\C/C=C\CCCCCC(=O)SCCNC(=O)CCNC(=O)[C@H](O)C(C)(C)COP(=O)([O-])OP(=O)([O-])OC[C@H]1O[C@@H](N2C=NC3=C2N=CN=C3N)[C@H](O)[C@@H]1OP(=O)([O-])[O-]
- NADP(+) (MNXM5; chebi:58349), C21H25N7O17P3, charge -3, SMILES NC(=O)C1=CC=C[N+]([C@@H]2O[C@H](COP(=O)([O-])OP(=O)([O-])OC[C@H]3O[C@@H](N4C=NC5=C4N=CN=C5N)[C@H](OP(=O)([O-])[O-])[C@@H]3O)[C@@H](O)[C@H]2O)=C1

The same reaction in each source database:
- VMH RE3147C: 3 h + Nicotinamide adenine dinucleotide phosphate - reduced + docosa-4,7,10,13,16,19-all-cis-hexaenoyl-CoA => Nicotinamide adenine dinucleotide phosphate + adrenyl coenzyme A
- VMH RE3147R: 3 h + Nicotinamide adenine dinucleotide phosphate - reduced + docosa-4,7,10,13,16,19-all-cis-hexaenoyl-CoA => Nicotinamide adenine dinucleotide phosphate + adrenyl coenzyme A
